MASP2: pathway-derived functional interactions
Reactome functional interaction network. Organism: Homo sapiens.

MASP2 acts on [catalysis] C2, C4A, C4B.
MASP2 is functionally linked, without direction, to [same complex, shared input] DKFZP686O1553, MBL2.
MASP2 is functionally linked, without direction, to [same complex] COLEC10, COLEC11, FCN1, FCN2, FCN3, MASP1.